Overall results depicted in the networks of AA and glucose transporters and mTOR, Jak2-Stat5, insulin, and AMPK signaling with log2 fold change at 240 relative to −15 d postpartum
Gene Networks Driving Bovine Mammary Protein Synthesis During the Lactation Cycle. Massimo Bionaz, et al. Bioinform Biol Insights. 2011;5:83-98. PMC3118679, Figure 8

Overall results depicted in the networks of AA and glucose transporters and mTOR, Jak2-Stat5, insulin, and AMPK signaling with log2 fold change at 240 relative to −15 d postpartum. The overall pathway was built using Ingenuity Pathway Analysis software. Grey-shaded objects denote measured genes with not significant change, red-shaded object denote up-regulation, and green-shaded objects down-regulation in expression at the considered days relative to −15 days in milk. Arrow denote relationships (P = phosphorylation, PP = protein-protein interaction, PR = protein-RNA interaction, E = effect on expression, A = activation). The expression of LALBA has been previously measured in the same samples. Dotted lines denote indirect effect. See caption for for detailed explanation.

Automatic matches of the figure's words to Homo sapiens gene names (unchecked): SLC2A1, RS1, LARS2, TP53, TSC1, LALBA, TSC2, CSN3, RHEB, EEF2, MAPK14, EEF2K, RPS6, EIF4E, RPL4, RPL22
